Dlgap1-Dlg4-Begain complex
Organism: Rattus norvegicus
Source: CORUM 5.0

Subunits:
Begain
Dlg4
Dlgap1